MEK1 (SGD:S000005878)
GO-CAM causal activity model. Organism: Saccharomyces cerevisiae S288C.

Annotated activities:
- MEK1 acts in meiotic cell cycle [mutant phenotype: PMID 1752435]
- MEK1 acts in meiotic recombination checkpoint signaling [mutant phenotype: PMID 10848609]
- MEK1 has protein kinase activity [high throughput direct assay: PMID 16319894]
- MEK1 has protein serine/threonine kinase activity; happens during meiotic prophase I; input RED1 [direct assay: PMID 9832507]
- MEK1 has protein serine/threonine kinase activity; input HED1 [direct assay: PMID 27483004]
- MEK1 has protein serine/threonine kinase activity [mutant phenotype: PMID 10786836]
Other statements:
- MEK1 (located in nucleus) [high throughput direct assay: PMID 24390141]